Synergistic stimulation of osteoblast differentiation of rat mesenchymal stem cells by leptin and 25(OH)D3 is mediated by inhibition of chaperone-mediated autophagy
Synergistic stimulation of osteoblast differentiation of rat mesenchymal stem cells by leptin and 25(OH)D3 is mediated by inhibition of chaperone-mediated autophagy. Qiting He, et al. Stem Cell Res Ther. 2021;12:557. PMC8557551, F6

A summary diagram that leptin promotes megalin expression mediated by inhibition of CMA and synergistically with 25(OH)D3 to promote the osteoblast differentiation of rBMMSCs. As indicated by these studies, leptin inhibited the activity of CMA by activating PI3K/AKT signaling pathway to promote the expression of megalin, and then the quantity of 25(OH)D3 entering rBMMSCs was increased through increased megalin receptors. 25(OH)D3 was converted to 1α,25(OH)2D3 by 1α-hydroxylation of mitochondrial CYP27B1, and the synthesis of 1α,25(OH)2D3 was up-regulation and stimulated osteoblast differentiation of rBMMSCs

Text mining of the figure suggests these Homo sapiens genes: CYP27B1, RUNX2, COL1A1
